Regulator: Mitochondrial pyruvate carrier complex
Type: complex
Organism: Homo sapiens
Identifier: SIGNOR-C614
Members: MPC1, MPC2

Targets:
Mitochondrial pyruvate carrier complex (complex) up-regulates the quantity of pyruvate (small molecule) by relocalization. PMID 40691140